UBA3: pathway-derived functional interactions
Reactome functional interaction network. Organism: Homo sapiens.

UBA3 acts on [catalysis, same complex, shared input] NEDD8.
UBA3 inhibits (-) and is acted on by [activation, inhibition] AR.
UBA3 is acted on by [catalysis, shared input] BTRC, CHUK, CUL1, FBXW11, MAP3K14, NFKB2, RELB, SKP1.
UBA3 is functionally linked, without direction, to [same complex, shared input] ESR1, ESR2, UBE2F, UBE2M.
UBA3 is functionally linked, without direction, to [same complex] NAE1.
UBA3 is functionally linked, without direction, to [shared input] RPS27A, UBA52, UBB, UBC.